relaxation, smooth muscle leads to Proliferation/Clonal Expansion, smooth muscle
Key event relationship 1081, AOP-Wiki
Upstream event: relaxation, smooth muscle
Downstream event: Proliferation/Clonal Expansion, smooth muscle

Part of:
- Beta-2 adrenergic agonist activity leading to mesovarian leiomyomas in the rat and mouse (AOP 164)